Target: SLC38A7
Organism: Homo sapiens
Identifier: Q9NVC3
Protein name: Sodium-coupled neutral amino acid transporter 7

Regulation collected from pathway and interaction resources:
- Binding partners, no direction known: RNF5 [HuRI, IntAct; PMID 25416956, 32296183]; SAR1A [HINT, HuRI; PMID 36949045]

Intercellular roles and location: intracellular, receptor, transmembrane, transporter